methyl triclosan
Homo sapiens, Comparative Toxicogenomics Database, MeSH C502486

Methyl triclosan results in increased expression of mRNA alternative form:
- CDKN2A (PMID 26970259)
